# BLM complex III

Organism: Homo sapiens

## Subunits
Bloom syndrome protein (BLM, UniProt P54132), EC 3.6.4.12. Participates in DNA replication and repair. Exhibits a magnesium-dependent ATP-dependent DNA-helicase activity that unwinds single- and double-stranded DNA in a 3'-5' direction. Involved in 5'-end resection of DNA during double-strand break (DSB) repair: unwinds DNA and recruits DNA2 which mediates the cleavage of 5'-ssDNA.
DNA mismatch repair protein Mlh1 (MLH1, UniProt P40692). Heterodimerizes with PMS2 to form MutL alpha, a component of the post-replicative DNA mismatch repair system (MMR). DNA repair is initiated by MutS alpha (MSH2-MSH6) or MutS beta (MSH2-MSH6) binding to a dsDNA mismatch, then MutL alpha is recruited to the heteroduplex. Assembly of the MutL-MutS-heteroduplex ternary complex in presence of RFC and PCNA is sufficient to activate endonuclease activity of PMS2. It introduces single-strand breaks near the mismatch and thus generates new entry points for the exonuclease EXO1 to degrade the strand containing the mismatch. DNA methylation would prevent cleavage and therefore assure that only the newly mutated DNA strand is going to be corrected. MutL alpha (MLH1-PMS2) interacts physically with the clamp loader subunits of DNA polymerase III, suggesting that it may play a role to recruit the DNA polymerase III to the site of the MMR. Also implicated in DNA damage signaling, a process which induces cell cycle arrest and can lead to apoptosis in case of major DNA damages. Heterodimerizes with MLH3 to form MutL gamma which plays a role in meiosis.
RecQ-mediated genome instability protein 1 (RMI1, UniProt Q9H9A7). Essential component of the RMI complex, a complex that plays an important role in the processing of homologous recombination intermediates to limit DNA crossover formation in cells. Promotes TOP3A binding to double Holliday junctions (DHJ) and hence stimulates TOP3A-mediated dissolution. Required for BLM phosphorylation during mitosis. Within the BLM complex, required for BLM and TOP3A stability.
DNA topoisomerase 3-alpha (TOP3A, UniProt Q13472), EC 5.99.1.2. Releases the supercoiling and torsional tension of DNA introduced during the DNA replication and transcription by transiently cleaving and rejoining one strand of the DNA duplex. Introduces a single-strand break via transesterification at a target site in duplex DNA. The scissile phosphodiester is attacked by the catalytic tyrosine of the enzyme, resulting in the formation of a DNA-(5'-phosphotyrosyl)-enzyme intermediate and the expulsion of a 3'-OH DNA strand. The free DNA strand then undergoes passage around the unbroken strand thus removing DNA supercoils. Finally, in the religation step, the DNA 3'-OH attacks the covalent intermediate to expel the active-site tyrosine and restore the DNA phosphodiester backbone. Essential component of the RMI complex, a complex that plays an important role in the processing of homologous recombination intermediates to limit DNA crossover formation in cells. Has DNA decatenation activity.